MNXR200630: reaction in the MetaNetX namespace

Reaction: UDP + alpha-D-GlcNAc-(1->2)-beta-D-Gal-(1->4)-[alpha-L-Fuc-(1->3)]-alpha-D-GlcNAc-(1->2)-[alpha-D,D-Hep-(1->3)]3-alpha-D-Glu-(1->3)-[alpha-D-Glu-(1->6)]3-alpha-D,D-Hep-(1->3)-beta-L-Fuc-(1->3)-alpha-D-GlcNAc-diphospho-ditrans,octacis-undecaprenol + H(+) = UDP-N-acetyl-alpha-D-glucosamine + beta-D-Gal-(1->4)-[alpha-L-Fuc-(1->3)]-alpha-D-GlcNAc-(1->2)-[alpha-D,D-Hep-(1->3)]3-alpha-D-Glu-(1->3)-[alpha-D-Glu-(1->6)]3-alpha-D,D-Hep-(1->3)-beta-L-Fuc-(1->3)-alpha-D-GlcNAc-diphospho-ditrans,octacis-undecaprenol
Mass and charge balanced.
Compounds:
- UDP (MNXM1102128; chebi:58223), C9H11N2O12P2, charge -3, SMILES O=C1C=CN([C@@H]2O[C@H](COP(=O)([O-])OP(=O)([O-])[O-])[C@@H](O)[C@H]2O)C(=O)N1
- alpha-D-GlcNAc-(1->2)-beta-D-Gal-(1->4)-[alpha-L-Fuc-(1->3)]-alpha-D-GlcNAc-(1->2)-[alpha-D,D-Hep-(1->3)]3-alpha-D-Glu-(1->3)-[alpha-D-Glu-(1->6)]3-alpha-D,D-Hep-(1->3)-beta-L-Fuc-(1->3)-alpha-D-GlcNAc-diphospho-ditrans,octacis-undecaprenol (MNXM1560189; metacycM:CPD2DNV-35), C149H247N3O79P2, charge -2, SMILES CC(=O)N[C@H]1[C@@H](O[C@H]2[C@H](O[C@H]3[C@H](O[C@@H]4O[C@@H](C)[C@@H](O)[C@@H](O)[C@@H]4O)[C@@H](NC(C)=O)[C@@H](O[C@@H]4[C@@H](O[C@@H]5[C@H](O)[C@@H](O[C@@H]6[C@H](O)[C@@H](O[C@@H]7[C@@H](O)[C@@H](O[C@@H]8[C@@H](O)[C@@H](OC[C@H]9O[C@H](OC[C@H]%10O[C@H](O[C@H](CO)[C@H]%11O[C@H](O[C@H]%12[C@H](O)[C@@H](O[C@H]%13[C@H](O)[C@@H](CO)O[C@H](OP(=O)([O-])OP(=O)([O-])OC/C=C(/C)CC/C=C(/C)CC/C=C(/C)CC/C=C(/C)CC/C=C(/C)CC/C=C(/C)CC/C=C(/C)CC/C=C(/C)CC/C=C(\C)CC/C=C(\C)CCC=C(C)C)[C@@H]%13NC(C)=O)O[C@@H](C)[C@H]%12O)[C@@H](O)[C@@H](O)[C@@H]%11O)[C@H](O)[C@@H](O)[C@@H]%10O)[C@H](O)[C@@H](O)[C@@H]9O)O[C@H](CO)[C@H]8O)O[C@H](CO)[C@H]7O)O[C@H]([C@H](O)CO)[C@H]6O)O[C@H]([C@H](O)CO)[C@H]5O)O[C@H]([C@H](O)CO)[C@@H](O)[C@@H]4O)O[C@@H]3CO)O[C@H](CO)[C@H](O)[C@@H]2O)O[C@H](CO)[C@@H](O)[C@@H]1O
- H(+) (MNXM1; mnx:PROTON), H, charge 1, SMILES [H+]
- UDP-N-acetyl-alpha-D-glucosamine (MNXM1104529; chebi:57705), C17H25N3O17P2, charge -2, SMILES CC(=O)N[C@H]1[C@@H](OP(=O)([O-])OP(=O)([O-])OC[C@H]2O[C@@H](N3C=CC(=O)NC3=O)[C@H](O)[C@@H]2O)O[C@H](CO)[C@@H](O)[C@@H]1O
- beta-D-Gal-(1->4)-[alpha-L-Fuc-(1->3)]-alpha-D-GlcNAc-(1->2)-[alpha-D,D-Hep-(1->3)]3-alpha-D-Glu-(1->3)-[alpha-D-Glu-(1->6)]3-alpha-D,D-Hep-(1->3)-beta-L-Fuc-(1->3)-alpha-D-GlcNAc-diphospho-ditrans,octacis-undecaprenol (MNXM1560188; metacycM:CPD2DNV-34), C141H234N2O74P2, charge -2, SMILES CC(=O)N[C@H]1[C@@H](O[C@@H]2[C@@H](O[C@@H]3[C@H](O)[C@@H](O[C@@H]4[C@H](O)[C@@H](O[C@@H]5[C@@H](O)[C@@H](O[C@@H]6[C@@H](O)[C@@H](OC[C@H]7O[C@H](OC[C@H]8O[C@H](O[C@H](CO)[C@H]9O[C@H](O[C@H]%10[C@H](O)[C@@H](O[C@H]%11[C@H](O)[C@@H](CO)O[C@H](OP(=O)([O-])OP(=O)([O-])OC/C=C(/C)CC/C=C(/C)CC/C=C(/C)CC/C=C(/C)CC/C=C(/C)CC/C=C(/C)CC/C=C(/C)CC/C=C(/C)CC/C=C(\C)CC/C=C(\C)CCC=C(C)C)[C@@H]%11NC(C)=O)O[C@@H](C)[C@H]%10O)[C@@H](O)[C@@H](O)[C@@H]9O)[C@H](O)[C@@H](O)[C@@H]8O)[C@H](O)[C@@H](O)[C@@H]7O)O[C@H](CO)[C@H]6O)O[C@H](CO)[C@H]5O)O[C@H]([C@H](O)CO)[C@H]4O)O[C@H]([C@H](O)CO)[C@H]3O)O[C@H]([C@H](O)CO)[C@@H](O)[C@@H]2O)O[C@H](CO)[C@@H](O[C@@H]2O[C@H](CO)[C@H](O)[C@H](O)[C@H]2O)[C@@H]1O[C@@H]1O[C@@H](C)[C@@H](O)[C@@H](O)[C@@H]1O
EC numbers: 2.4.1

The same reaction in each source database:
- MetaCyc RXN2DNV-29: UDP-N-acetyl-alpha-D-glucosamine + beta-D-Gal-(1->4)-[alpha-L-Fuc-(1->3)]-alpha-D-GlcNAc-(1->2)-[alpha-D,D-Hep-(1->3)]3-alpha-D-Glu-(1->3)-[alpha-D-Glu-(1->6)]3-alpha-D,D-Hep-(1->3)-beta-L-Fuc-(1->3)-alpha-D-GlcNAc-diphospho-ditrans,octacis-undecaprenol => alpha-D-GlcNAc-(1->2)-beta-D-Gal-(1->4)-[alpha-L-Fuc-(1->3)]-alpha-D-GlcNAc-(1->2)-[alpha-D,D-Hep-(1->3)]3-alpha-D-Glu-(1->3)-[alpha-D-Glu-(1->6)]3-alpha-D,D-Hep-(1->3)-beta-L-Fuc-(1->3)-alpha-D-GlcNAc-diphospho-ditrans,octacis-undecaprenol + UDP + H+
